Organism: Homo sapiens

Ligands in cell-cell communication lists:
1. CCL13 (C-C motif chemokine 13): listed by Qiao 2014
2. CCL19 (C-C motif chemokine 19): listed by Qiao 2014
3. CCL2 (C-C motif chemokine 2): listed by Qiao 2014
4. CCL21 (C-C motif chemokine 21): listed by Qiao 2014
5. CCL25 (C-C motif chemokine 25): listed by Qiao 2014
6. CCL7 (C-C motif chemokine 7): listed by Qiao 2014
7. CCL8 (C-C motif chemokine 8): listed by Qiao 2014
8. CXCL13 (C-X-C motif chemokine 13): listed by Qiao 2014

Receptor: CCRL1